Organism: Homo sapiens

Regulation collected from pathway and interaction resources:
1. FOXP3 (Forkhead box protein P3) regulates transcription of [this gene product] [HTRIdb; PMID 20554955]
2. Small molecules without a cited paper, each acts on [this gene product]: 60700 [CancerDrugsDB]
3. Binding partners, no direction known: PEX5 [BioGRID, HPRD; PMID 9820813]

Intercellular roles and location: intracellular, transmembrane

Target: DDO
Identifier: Q99489
Protein name: D-aspartate oxidase